Drug group: Estrogen receptor antagonist
KEGG drug group DG01585

Class
- Antineoplastic

Members
- Tamoxifene-type antineoplastic
- DG00734  Tamoxifen
- D08559  Tamoxifen (INN)
- D00966  Tamoxifen citrate (JP18/USP)  <JP/US>
- DG00735  Toremifene
- D08620  Toremifene (INN)
- D00967  Toremifene citrate (JAN/USAN)  <JP/US>
- DG01265  Droloxifene
- D03911  Droloxifene (USAN/INN)
- D03912  Droloxifene citrate (USAN)
- D01853  Miproxifene phosphate (JAN)
- D02758  Acolbifene hydrochloride (USAN)
- D02993  Arzoxifene hydrochloride (USAN)
- D04496  Idoxifene (USAN/INN)
- D05106  Nafoxidine hydrochloride (USAN)
- D05192  Nitromifene citrate (USAN)
- D06084  Tesmilifene hydrochloride (USAN)
- D06245  Trioxifene mesylate (USAN)
- D06551  Afimoxifene (USAN/INN)
- D09380  Sivifene (USAN/INN)
- D01161  Fulvestrant (JAN/USP/INN)  <JP/US>
- Elacestrant
- D11671  Elacestrant (USAN/INN)
- D11672  Elacestrant hydrochloride (USAN)  <US>
- Enclomiphene
- D08910  Enclomiphene (USAN)
- D10876  Enclomiphene citrate (USAN)
- D01602  Mepitiostane (JP18/INN)
- D01265  Epitiostanol (JAN/INN)
- D12628  Vepdegestrant (JAN/USAN/INN)
- D12827  Palazestrant (USAN/INN)
